MNXR156904: Exchange of LystyrIle

Reaction: Lysyl-Tyrosyl-Isoleucine [side 1] = Lysyl-Tyrosyl-Isoleucine [side 2]
Mass and charge balanced. Transport between compartments.
Compounds:
- Lysyl-Tyrosyl-Isoleucine (MNXM744788; biggM:lystyrile), C21H35N4O5, charge 1, SMILES CCC(C)[C@@H](NC(=O)[C@H](CC1=CC=C(O)C=C1)NC(=O)[C@H](N)CCCC[NH3+])C(=O)O

The same reaction in each source database:
- BiGG EX_lystyrile_e (Exchange of LystyrIle): Lysyl-Tyrosyl-Isoleucine [model boundary] = Lysyl-Tyrosyl-Isoleucine [extracellular]
